Benzimidazoles
Homo sapiens, Comparative Toxicogenomics Database, MeSH D001562

Benzimidazoles results in decreased susceptibility to protein:
- IGF2 (PMID 24055520)

Benzimidazoles results in decreased activity of protein:
- TOP2A (PMID 20884089)

Interactions in context:
- Benzimidazoles promotes the reaction [Cycloheximide results in increased expression of CYP1A1 mRNA] (PMID 8647108)
- Benzimidazoles inhibits the reaction [IGF2 protein results in increased expression of STS mRNA] (PMID 24055520)
- [Benzimidazoles analog results in increased activity of KCNQ2 protein] which results in increased import of Thallium (PMID 21723881)
- Benzimidazoles analog results in increased activity of [KCNQ3 protein binds to KCNQ2 protein] (PMID 21723881)
- [Benzimidazoles analog results in increased activity of [KCNQ3 protein binds to KCNQ2 protein]] which results in increased import of Thallium (PMID 21723881)
